Caption: The cytochrome P450 catalytic cycle. The cycle, shown here depicting hydroxylation of the substrate RH to yield the product ROH, is described in the text. The peroxide shunt pathway can directly form Cpd 0 from the substrate-bound high-spin FeIII state using H2O2.
Paper: Cytochromes P450 for natural product biosynthesis in Streptomyces: sequence, structure, and function. Jeffrey D. Rudolf, et al. Nat Prod Rep. ;34(9):1141-1172. PMC5585785, F1
Pathway figure: The cytochrome P450 catalytic cycle
